Organism: Bos taurus
Type: enzyme
General function: Involved in extracellular ligand-gated ion channel acti

Associated metabolites:
Glycine

Protein: Glycine receptor alpha 3 (gene GLRA3, UniProt Q6WRF9, BMDBP02239)